Lipoprotein biosynthesis (signal peptide cleavage) in Enterobacter sp. (strain 638)

Class: Protein modification

Member: Lipoprotein signal peptidase, gene lspA (Ent638_0585), UniProt A4W6E2, EC 3.4.23.36
  Release of signal peptides from bacterial membrane prolipoproteins. Hydrolyzes -Xaa-Yaa-Zaa-|-(S,diacylglyceryl)Cys-, in which Xaa is hydrophobic (preferably Leu), and Yaa (Ala or Ser) and Zaa (Gly or Ala) have small, neutral side chains.
  Location: Cell inner membrane; Multi-pass membrane protein
  Evidence for the pathway: by sequence model
